Reaction: 2 Membrane phosphatidylglycerol mixture = 3 Phosphatidylglycerol (dioctadec-11-enoyl, n-C18:1) + 76 dipalmitoyl phosphatidylglycerol + 14 Phosphatidylglycerol (ditetradecanoyl, n-C14:0) + 2 distearoyl phosphatidylglycerol + 4 Phosphatidylglycerol (dihexadec-9-enoyl, n-C16:1)
Not balanced or not checked.
Compounds:
- Membrane phosphatidylglycerol mixture (MNXM147513; biggM:pg2_ST)
- Phosphatidylglycerol (dioctadec-11-enoyl, n-C18:1) (MNXM731815; biggM:pg181), C42H78O10P, charge -1, SMILES CCCCCCC=CCCCCCCCCCC(=O)OCC(COP(=O)([O-])OCC(O)CO)OC(=O)CCCCCCCCCC=CCCCCCC
- dipalmitoyl phosphatidylglycerol (MNXM734041; chebi:60724), C38H75O10P, charge 0, SMILES CCCCCCCCCCCCCCCC(=O)OCC(COP(=O)(O)OCC(O)CO)OC(=O)CCCCCCCCCCCCCCC
- Phosphatidylglycerol (ditetradecanoyl, n-C14:0) (MNXM737417; biggM:pg140), C34H66O10P, charge -1, SMILES CCCCCCCCCCCCCC(=O)OCC(COP(=O)([O-])OCC(O)CO)OC(=O)CCCCCCCCCCCCC
- distearoyl phosphatidylglycerol (MNXM737492; chebi:61056), C42H83O10P, charge 0, SMILES CCCCCCCCCCCCCCCCCC(=O)OCC(COP(=O)(O)OCC(O)CO)OC(=O)CCCCCCCCCCCCCCCCC
- Phosphatidylglycerol (dihexadec-9-enoyl, n-C16:1) (MNXM739991; biggM:pg161), C38H70O10P, charge -1, SMILES CCCCCCC=CCCCCCCCC(=O)OCC(COP(=O)([O-])OCC(O)CO)OC(=O)CCCCCCCC=CCCCCCC

The same reaction in each source database:
- BiGG: 2 Membrane phosphatidylglycerol mixture = 14 Phosphatidylglycerol (ditetradecanoyl, n-C14:0) + 76 Phosphatidylglycerol (dihexadecanoyl, n-C16:0) + 4 Phosphatidylglycerol (dihexadec-9-enoyl, n-C16:1) + 2 Phosphatidylglycerol (dioctadecanoyl, n-C18:0) + 3 Phosphatidylglycerol (dioctadec-11-enoyl, n-C18:1)

Names: Membrane phosphatidylglycerol composition based on http://www.biomedcentral.com/1752-0509/3/38

Source identifiers: BiGG pg2_ST
MetaNetX MNXR105300
